Automatic matches of the figure's words to Homo sapiens gene names (unchecked): FADD, PLP1, MTOR, ULK1, ALG13, ATG14, CASP8, BID, CASP9, ELK1

Caption: SADS-CoV infection induces apoptosis and complete autophagy. Note: SADS-CoV infection triggers two apoptotic pathways, engaging both the exogenous death receptor and the endogenous mitochondrial pathways. Additionally, SADS-CoV can induce apoptosis in host cells through the RAS-Raf-MEK1/2-ERK1/2 signaling pathway. SADS-CoV induces autophagy via the IRE1–JNK–Beclin1 and AKT/mTOR signaling pathways
Paper: Research Advances on Swine Acute Diarrhea Syndrome Coronavirus. Chuancheng Liu, et al. Animals (Basel). 2024 Feb;14(3). PMC10854734, F5
Pathway figure: SADS-CoV infection induces apoptosis and complete autophagy
